Pathway figure: Bioinformatics analysis of differentially expressed genes in diabetic foot ulcer and preliminary experimental verification
Paper: Bioinformatics analysis of differentially expressed genes in diabetic foot ulcer and preliminary experimental verification. Fang Miao, et al. Ann Transl Med. 2023 Jan 31;11(2):89. PMC9929774, F5
Candidate Homo sapiens genes, from OCR of the figure and alias matching: NLK, SKP2, MST1, BNIP3, IGF1, PTEN, INS, INSR, ATM, USP7, KLF2

Caption: BNIP3-related FoxO signaling pathway in the KEGG database with the permission of KEGG. TGF, transforming growth factor; IGF, insulin-like growth factor; INS, insulin; IRS, insulin receptor substrate; IL, interleukin; EGF, epidermal growth factor; SOS, son of sevenless homolog; ADP, adenosine diphosphate; AMP, adenosine monophosphate; ROS, reactive oxygen species; NLK, nemo-like kinase; CBP, CREB-binding protein; KEGG, Kyoto Encyclopedia of Genes and Genomes.
